Pathway figure: IRF4 as an Oncogenic Master Transcription Factor
Paper: IRF4 as an Oncogenic Master Transcription Factor. Regina Wan Ju Wong, et al. Cancers (Basel). 2022 Sep;14(17):4314. PMC9454692, F1

Caption: Signaling pathway and molecular mechanisms that activate IRF4 in malignant cells. In normal T cells, MHC–TCR interaction activates upstream intracellular signaling pathways, which leads to the activation of NF-κB. Similarly, in normal B cells, receptor signaling (e.g., BCR) leads to the activation of NF-κB. NF-κB in turn transcriptionally upregulates IRF4, which induces critical immune cell responses. This mechanism is thought to be stimulus-dependent and, thus, reversible. In contrast, in malignant lymphocytes (e.g., DLBCL, ALCL, and ATL), the NF-κB–IRF4 pathway is often constitutively activated in a stimulus-independent manner due to several oncogenic mechanisms (red arrows). Genetic alterations in the upstream signaling pathway can constitutively activate NF-κB. HTLV-1 infection, which is observed specifically in ATL cells, can also activate NF-κB and induce the expression of interacting partner of IRF4 (i.e., BATFs). IRF4 gene expression can also be aberrantly induced via chromosomal rearrangements (e.g., chromosomal translocation and amplification). IRF4 protein function may also be altered due to genetic mutations. These mechanisms lead to the constitutive activation of NF-κB and/or IRF4, which induces the oncogenic transcription program. Furthermore, NF-κB and IRF4 activate the upstream signaling pathways via a feedback loop and also regulate the same targets (e.g., MYC) via a coherent feedforward loop, which further enhances the transcription program.
